MNXR132534: type 1 galactoside alpha-(1,2)-fucosyltransferase

Reaction: GDP + 1,4-beta-D-Galactosyl-(alpha-1,2-L-fucosyl)-D-glucopyranose = GDP-L-fucose + beta-D-Galactosyl-1,4-beta-D-glucopyranose
Not balanced or not checked.
Compounds:
- GDP (MNXM1103285; chebi:58189), C10H12N5O11P2, charge -3, SMILES NC1=NC2=C(N=CN2[C@@H]2O[C@H](COP(=O)([O-])OP(=O)([O-])[O-])[C@@H](O)[C@H]2O)C(=O)N1
- 1,4-beta-D-Galactosyl-(alpha-1,2-L-fucosyl)-D-glucopyranose (MNXM165427; sabiorkM:29721)
- GDP-L-fucose (MNXM1364175; chebi:17009), C16H25N5O15P2, charge 0, SMILES C[C@@H]1OC(OP(=O)(O)OP(=O)(O)OC[C@H]2O[C@@H](N3C=NC4=C3N=C(N)NC4=O)[C@H](O)[C@@H]2O)[C@@H](O)[C@H](O)[C@@H]1O
- beta-D-Galactosyl-1,4-beta-D-glucopyranose (MNXM163764; sabiorkM:28621)
EC numbers: 2.4.1.69 (type 1 galactoside alpha-(1,2)-fucosyltransferase)

The same reaction in each source database:
- SABIO-RK 14005: GDP-L-fucose + beta-D-Galactosyl-1,4-beta-D-glucopyranose = GDP + 1,4-beta-D-Galactosyl-(alpha-1,2-L-fucosyl)-D-glucopyranose
